RECON1: Glycerophospholipid Metabolism
Organism: Homo sapiens
51 reactions and 68 genes.

1. Diacylglycerol phosphate kinase (homo sapiens) (DAGK_hs)
   ATP + Diacylglycerol (homo sapiens) <-> ADP + H+ + Phosphatidic acid (homo sapiens)  (cytosol)
   Genes: DGKD or DGKB or DGKI or DGKQ or DGKB or DGKG or DGKH or DGKB or DGKD or DGKZ or DGKZ or DGKA or DGKE or DGKZ or DGKH

2. Phosphatidate cytidylyltransferase (CDS)
   CTP + H+ + Phosphatidic acid (homo sapiens) -> CDP diacylglycerol (homo sapiens) + Diphosphate  (cytosol)
   Genes: CDS1

3. Phosphatidylinositol synthase (Homo sapiens) (CDIPTr)
   CDP diacylglycerol (homo sapiens) + Myo-Inositol <-> CMP + H+ + Phosphatidylinositol (homo sapiens)  (cytosol)
   Genes: CDIPT or CDIPT

4. Phosphatidylinositol 4-kinase (PIK4)
   ATP + Phosphatidylinositol (homo sapiens) -> ADP + H+ + 1-Phosphatidyl-1D-myo-inositol 4-phosphate (Homo sapiens)  (cytosol)
   Genes: PI4K2A or PI4KA or PI4KB

5. Phosphatidylinositol 4-phosphate 5-kinase (PI4P5K)
   ATP + 1-Phosphatidyl-1D-myo-inositol 4-phosphate (Homo sapiens) -> ADP + H+ + Phosphatidylinositol 4,5-bisphosphate (Homo sapiens)  (cytosol)
   Genes: PIP5K1B or PIP5K1C or PIP5K1A or PIP4K2B or PIP4K2B or PIP4K2A or PIKFYVE or PIP4K2C or PIKFYVE or PIKFYVE

6. Cardiolipin synthase (homo sapiens) (CLS_hs)
   CDP diacylglycerol (homo sapiens) + Phosphatidylglycerol (homo sapiens) -> Cardiolipin (homo sapiens) + CMP + H+  (cytosol)
   Genes: CRLS1

7. Phosphatidyl-CMP: glycerophosphate phosphatidyltransferase (PGPPT)
   CDP diacylglycerol (homo sapiens) + Glycerol 3-phosphate -> CMP + H+ + Phosphatidyl glycerol phosphate (homo sapiens)  (cytosol)
   Genes: PGS1

8. Phosphatidylglycerol phosphate phosphatase (homo sapiens) (PGPP_hs)
   H2O + Phosphatidyl glycerol phosphate (homo sapiens) -> Phosphatidylglycerol (homo sapiens) + Phosphate  (cytosol)

9. Diacylglycerol phosphate kinase (homo sapiens) (DAGKn_hs)
   ATP + Diacylglycerol (homo sapiens) <-> ADP + H+ + Phosphatidic acid (homo sapiens)  (nucleus)
   Genes: DGKZ or DGKI

10. Acetylcholinesterase (ACHEe), EC 3.1.1.7, 3.1.1.8
   Acetylcholine + H2O -> Acetate + Choline + H+  (extracellular space)
   Genes: ACHE or ACHE

11. Alkyl glycerol phosphate reductase (AGLPR)
   1-alkyldihydroxyacetone phosphate + H+ + NADPH -> 1-alkylglycerol 3-phosphate (homo sapiens) + NADP+  (cytosol)

12. Alkyl glycerol phosphate acyltransferase (AGLPT)
   R total 2 position + 1-alkylglycerol 3-phosphate (homo sapiens) + H+ -> 1-alkyl 2-acylglycerol 3-phosphate + H2O  (cytosol)

13. Alkyl glycerol phosphate hydrolase (AGLPH)
   1-alkyl 2-acylglycerol 3-phosphate + H2O -> 1-alkyl 2-acylglycerol + Phosphate  (cytosol)

14. Alkyl acylglycerol phosphocholine transferase (AGLPC)
   1-alkyl 2-acylglycerol + CDPcholine -> 1-alkyl 2-acylglycerol 3-phosphocholine + CMP + H2O + H+  (cytosol)

15. Phospholipase A2 (PLA2)
   1-alkyl 2-acylglycerol 3-phosphocholine + H2O -> R total 2 position + 1-alkyl 2-lysoglycerol 3-phosphocholine + H+  (cytosol)

16. Alkyl glycerol phosphocholine acetyl transferase (PAFS)
   Acetyl-CoA + 1-alkyl 2-lysoglycerol 3-phosphocholine -> CoA + 1-alkyl 2-acteylglycerol 3-phosphocholine (homo sapiens)  (cytosol)

17. Platelet-activating factor acetylhydrolase (PAFH)
   H2O + 1-alkyl 2-acteylglycerol 3-phosphocholine (homo sapiens) -> Acetate + 1-alkyl 2-lysoglycerol 3-phosphocholine + H+  (cytosol)
   Genes: (PAFAH1B2 and PAFAH1B3) or (PAFAH1B3 and PAFAH1B1 and PAFAH1B2) or PAFAH2

18. Alkyl acylglycerol phosphoethanolamine transferase (AGLPET)
   1-alkyl 2-acylglycerol + CDPethanolamine + H+ -> 1-alkyl 2-acylglycerol 3-phosphoethanolamine + CMP + H2O  (cytosol)

19. Alkyl acyl glycerophosphoethanolamine desaturase (AGLPED)
   1-alkyl 2-acylglycerol 3-phosphoethanolamine + H+ + NADPH + O2 -> 1-alkenyl 2-acylglycerol 3-phosphoethanolamine plasmalogen (homo sapiens) + 2 H2O + NADP+  (cytosol)

20. Alkylglycerone phosphate synthase (AGPSx)
   Acyl-dihydroxyacetone phosphate + Hydroxy alkyl chain -> Rtotal c + 1-alkyldihydroxyacetone phosphate + H+  (peroxisome/glyoxysome)
   Genes: AGPS

21. Alkaline phosphatase (ALKP), EC 3.1.3.2, 3.1.3.1
   Dihydroxyacetone phosphate + H2O -> Dihydroxyacetone + Phosphate  (cytosol)
   Genes: ALPG or ALPP or ALPL or ALPI

22. Choline O-acetyltransferase (CHATn), EC 2.3.1.6
   Acetyl-CoA + Choline <-> Acetylcholine + CoA  (nucleus)
   Genes: CHAT or CHAT or CHAT or CHAT

23. Choline-phosphate cytidylyltransferase (CPCTDTX), EC 2.7.7.15
   CTP + H+ + N-Trimethyl-2-aminoethylphosphonate -> CMP-N-trimethyl-2-aminoethylphosphonate + Diphosphate  (cytosol)
   Genes: PCYT1A or PCYT1B

24. Ethanolamine-phosphate cytidylyltransferase (EPCTX), EC 2.7.7.14
   2-Aminoethylphosphonate + CTP + H+ -> CMP-2-aminoethylphosphonate + Diphosphate  (cytosol)
   Genes: PCYT2

25. Glycerol 3 phosphate dehydrogenase  NAD (G3PD1ir), EC 1.1.1.8, 1.1.1.94
   Dihydroxyacetone phosphate + H+ + NADH <-> Glycerol 3-phosphate + NAD+  (cytosol)
   Genes: GPD1

26. Glycerol kinase (GLYK), EC 2.7.1.30
   ATP + Glycerol -> ADP + Glycerol 3-phosphate + H+  (cytosol)
   Genes: GK3 or GK2 or GK or GK

27. Glycerol kinase (GLYKm), EC 2.7.1.30
   ATP + Glycerol -> ADP + Glycerol 3-phosphate + H+  (mitochondria)
   Genes: GK or GK or GK2 or GK3

28. Phosphatidylethanolamine N-methyltransferase (PETOHMr_hs)
   3 S-Adenosyl-L-methionine + Phosphatidylethanolamine (homo sapiens) -> 3 S-Adenosyl-L-homocysteine + 3 H+ + Phosphatidylcholine (homo sapiens)  (endoplasmic reticulum)
   Genes: PEMT or PEMT or PEMT

29. Choline phosphatase (PCHOLPr_hs)
   H2O + Phosphatidylcholine (homo sapiens) -> Choline + H+ + Phosphatidic acid (homo sapiens)  (endoplasmic reticulum)
   Genes: PLD1

30. Phospholipase A2 (PLA2_2e)
   H2O + Phosphatidylcholine (homo sapiens) -> R total 2 position + H+ + Lysophosphatidylcholine (homo sapiens)  (extracellular space)
   Genes: PLA2G2E or PLA2G12A or PLA2G2A or PLA2G2D or PLA2G1B or PLA2G10 or PLA2G5 or PLA2G2F

31. Phosphatidylserine decarboxylase (PSDm_hs)
   H+ + Phosphatidylserine (homo sapiens) -> CO2 + Phosphatidylethanolamine (homo sapiens)  (mitochondria)
   Genes: PISD

32. Phosphatidylethanolamine N-methyltransferase (PETOHMm_hs)
   3 S-Adenosyl-L-methionine + Phosphatidylethanolamine (homo sapiens) -> 3 S-Adenosyl-L-homocysteine + 3 H+ + Phosphatidylcholine (homo sapiens)  (mitochondria)
   Genes: PEMT or PEMT or PEMT

33. Choline phosphatase (PCHOLPm_hs)
   H2O + Phosphatidylcholine (homo sapiens) -> Choline + H+ + Phosphatidic acid (homo sapiens)  (mitochondria)
   Genes: PLD1

34. Phosphatidate cytidylyltransferase (CDSm)
   CTP + H+ + Phosphatidic acid (homo sapiens) -> CDP diacylglycerol (homo sapiens) + Diphosphate  (mitochondria)
   Genes: CDS2

35. Platelet-activating factor acetylhydrolase (PAFHe)
   H2O + 1-alkyl 2-acteylglycerol 3-phosphocholine (homo sapiens) -> Acetate + 1-alkyl 2-lysoglycerol 3-phosphocholine + H+  (extracellular space)
   Genes: PLA2G7

36. Choline phosphatase (PCHOLPg_hs)
   H2O + Phosphatidylcholine (homo sapiens) -> Choline + H+ + Phosphatidic acid (homo sapiens)  (golgi apparatus)
   Genes: PLD1

37. Choline phosphotransferase (CEPTC)
   CDPcholine + Diacylglycerol (homo sapiens) -> CMP + H+ + Phosphatidylcholine (homo sapiens)  (cytosol)
   Genes: CEPT1 or CHPT1

38. Phospholipase A2 (PLA2_2)
   H2O + Phosphatidylcholine (homo sapiens) -> R total 2 position + H+ + Lysophosphatidylcholine (homo sapiens)  (cytosol)
   Genes: PLA2G2A or PLA2G6 or PLA2G6

39. Lysophospholipase (LPASE)
   H2O + Lysophosphatidylcholine (homo sapiens) -> Rtotal c + Sn-Glycero-3-phosphocholine + H+  (cytosol)
   Genes: CLC or PLA2G4A or LGALS13

40. Glycerophosphodiester phosphodiesterase (Glycerophosphocholine) (GPDDA1), EC 3.1.4.46, 3.1.4.2
   Sn-Glycero-3-phosphocholine + H2O -> Choline + Glycerol 3-phosphate + H+  (cytosol)

41. Choline O-acetyltransferase (CHAT), EC 2.3.1.6
   Acetyl-CoA + Choline <-> Acetylcholine + CoA  (cytosol)
   Genes: CHAT or CHAT or CHAT or CHAT

42. Choline kinase (CHOLK), EC 2.7.1.32
   ATP + Choline -> ADP + Choline phosphate + H+  (cytosol)
   Genes: CHKB or CHKB or CHKA or CHKA

43. Choline phosphate phosphatase (CHLP), EC 3.1.3.75
   Choline phosphate + H2O -> Choline + Phosphate  (cytosol)
   Genes: PHOSPHO1

44. Phosphatidylserine synthase homo sapiens (PSSA1_hs)
   Phosphatidylcholine (homo sapiens) + L-Serine <-> Choline + Phosphatidylserine (homo sapiens)  (cytosol)
   Genes: PTDSS1

45. Phosphatidylserine synthase homo sapiens (PSSA2_hs)
   Phosphatidylethanolamine (homo sapiens) + L-Serine <-> Ethanolamine + Phosphatidylserine (homo sapiens)  (cytosol)
   Genes: PTDSS2

46. Ethanolamine kinase (ETHAK), EC 2.7.1.82
   ATP + Ethanolamine -> ADP + Ethanolamine phosphate + H+  (cytosol)
   Genes: CHKA or CHKA or ETNK1 or ETNK2

47. Ethanolamine phosphate phosphatase (ETHP), EC 3.1.3.75
   Ethanolamine phosphate + H2O -> Ethanolamine + Phosphate  (cytosol)
   Genes: PHOSPHO1

48. Phosphoethanolamine cytidyltransferase (PETHCT), EC 2.7.7.14
   CTP + Ethanolamine phosphate + H+ -> CDPethanolamine + Diphosphate  (cytosol)
   Genes: PCYT2

49. Ethanolamine phosphotransferase (CEPTE), EC 2.7.8.1
   CDPethanolamine + Diacylglycerol (homo sapiens) -> CMP + H+ + Phosphatidylethanolamine (homo sapiens)  (cytosol)
   Genes: CEPT1

50. Choline phosphate cytididyltransferase (CHLPCTD), EC 2.7.7.15
   Choline phosphate + CTP + H+ -> CDPcholine + Diphosphate  (cytosol)
   Genes: PCYT1A or PCYT1B

51. Choline phosphatase (PCHOLP_hs)
   H2O + Phosphatidylcholine (homo sapiens) -> Choline + H+ + Phosphatidic acid (homo sapiens)  (cytosol)
   Genes: PLD2

Genes: DGKD, DGKB, DGKI, DGKQ, DGKG, DGKH, DGKZ, DGKA, DGKE, ACHE, AGPS, ALPG, ALPP, ALPL, ALPI, CDIPT, CDS1, CDS2, CEPT1, CHPT1, CHAT, PHOSPHO1, PCYT1A, PCYT1B, CHKB, CHKA, CRLS1, PCYT2, ETNK1, ETNK2, GPD1, GK3, GK2, GK, CLC, PLA2G4A, LGALS13, PEMT, PGS1, PI4K2A, PI4KA, PI4KB, PIP5K1B, PIP5K1C, PIP5K1A, PIP4K2B, PIP4K2A, PIKFYVE, PIP4K2C, PLA2G2E, PLA2G12A, PLA2G2A, PLA2G2D, PLA2G1B, PLA2G10, PLA2G5, PLA2G2F, PLA2G6, PISD, PTDSS1, PTDSS2, PAFAH1B2, PAFAH1B3, PAFAH1B1, PAFAH2, PLA2G7, PLD2, PLD1